EC 3.4.21.98: hepacivirin

Other names: Cpro-2; hepatitis C virus NS3 serine proteinase
Class: Hydrolases (EC 3.-.-.-) > Acting on peptide bonds (peptidases) (EC 3.4.-.-) > Serine endopeptidases (EC 3.4.21.-)
Reaction catalysed:
- Hydrolysis of four peptide bonds in the viral precursor polyprotein, commonly with Asp or Glu in the P6 position, Cys or Thr in P1 and Ser or Ala in P1'
Comments:
- Encoded by the genome of the viruses of the hepatitis C group, and contributes to the maturation of the precursor polyproteins.
- The enzyme is greatly activated by binding of the 54-residue NS4A 'cofactor' protein also derived from the viral polyprotein.
- Belongs to peptidase family S29.
Cofactors recorded on its proteins: Zn(2+) (36), Mg(2+) (36), Mn(2+) (1)

Swiss-Prot proteins (36 in 36 organisms):
- Hepatitis C virus genotype 1a (isolate 1) (HCV): P26664
- Hepatitis C virus genotype 1a (isolate H77) (HCV): P27958
- Hepatitis C virus genotype 1b (isolate BK) (HCV): P26663
- Hepatitis C virus genotype 1b (isolate Con1) (HCV): Q9WMX2
- Hepatitis C virus genotype 1b (isolate HC-J1) (HCV): Q03463
- Hepatitis C virus genotype 1b (isolate HC-JT) (HCV): Q00269
- Hepatitis C virus genotype 1b (isolate HCR6) (HCV): Q913V3
- Hepatitis C virus genotype 1b (isolate Japanese) (HCV): P26662
- Hepatitis C virus genotype 1b (isolate Taiwan) (HCV): P29846
- Hepatitis C virus genotype 1b (strain HC-J4) (HCV): O92972
- Hepatitis C virus genotype 1c (isolate HC-G9) (HCV): Q81754
- Hepatitis C virus genotype 1c (isolate India) (HCV): Q913D4
- Hepatitis C virus genotype 2a (isolate HC-J6) (HCV): P26660
- Hepatitis C virus genotype 2a (isolate JFH-1) (HCV): Q99IB8
- Hepatitis C virus genotype 2b (isolate HC-J8) (HCV): P26661
- Hepatitis C virus genotype 2b (isolate JPUT971017) (HCV): Q9DHD6
- Hepatitis C virus genotype 2c (isolate BEBE1) (HCV): Q68749
- Hepatitis C virus genotype 2k (isolate VAT96) (HCV): Q9QAX1
- Hepatitis C virus genotype 3a (isolate NZL1) (HCV): Q81258
- Hepatitis C virus genotype 3a (isolate k3a) (HCV): Q81495
- Hepatitis C virus genotype 3b (isolate Tr-Kj) (HCV): Q81487
- Hepatitis C virus genotype 3k (isolate JK049) (HCV): Q68801
- Hepatitis C virus genotype 4a (isolate ED43) (HCV): O39929
- Hepatitis C virus genotype 5a (isolate EUH1480) (HCV): O39928
- Hepatitis C virus genotype 5a (isolate SA13) (HCV): O91936
- Hepatitis C virus genotype 6a (isolate 6a33) (HCV): Q5I2N3
- Hepatitis C virus genotype 6a (isolate EUHK2) (HCV): O39927
- Hepatitis C virus genotype 6b (isolate Th580) (HCV): O92529
- Hepatitis C virus genotype 6d (isolate VN235) (HCV): O92530
- Hepatitis C virus genotype 6g (isolate JK046) (HCV): Q68798
- Hepatitis C virus genotype 6h (isolate VN004) (HCV): O92532
- Hepatitis C virus genotype 6k (isolate VN405) (HCV): O92531
- Hepatitis C virus genotype 7a (isolate QC69) (HCV): A8QPD9
- Hepatitis GB virus B (GBV-B) (GB virus B): Q69422
- Human hepegivirus 1 (HHPgV-1) (Human pegivirus 2): A0A0M4NCP8
- Human pegivirus 1 (HPgV-1) (Hepatitis GB virus C): Q69431
